Organism: Listeria monocytogenes serotype 4b (strain F2365)

Member: Ribitol-5-phosphate cytidylyltransferase, gene tarI (LMOf2365_1100), UniProt Q720Y7, EC 2.7.7.40
  D-ribitol 5-phosphate + CTP + H(+) = CDP-L-ribitol + diphosphate [RHEA:12456]
  Function: Catalyzes the transfer of the cytidylyl group of CTP to D-ribitol 5-phosphate.
  Evidence for the pathway: by sequence model

Pathway: poly(ribitol phosphate) teichoic acid biosynthesis (cell wall biogenesis) in Listeria monocytogenes serotype 4b (strain F2365).
